Pathway: protoheme degradation
Organism: Mediterraneibacter gnavus (strain CC55_001C)

Class: Porphyrin-containing compound metabolism

Member: Bilirubin reductase, gene bilR, UniProt A0A829NF98, EC 1.3.-.-
  (4Z,15Z)-bilirubin IXalpha + 4 AH2 => urobilinogen + 4 A [RHEA:79055] PMID:38172624
  (4Z,15Z)-mesobilirubin IXalpha + 2 AH2 => urobilinogen + 2 A [RHEA:79063] PMID:38172624
  Cofactors: FAD, FMN, [4Fe-4S] cluster
  Function: Bilirubin reductase that catalyzes reduction of mesobilirubin and/or bilirubin to urobilinogen, a key step during heme degradation (PubMed:38172624). Urobilinogen then spontaneously degrades into urobilin, which gives urine its distinctive yellow color (PubMed:38172624).
  Evidence for the pathway: experimental (PMID:38172624)
